Pathway figure: Proposed model illustrating the inhibitory effects of GBE on TGFB downstream signaling pathways
Paper: Ginkgo biloba extract ameliorates skin fibrosis in a bleomycin-induced mouse model of systemic sclerosis. Beomgu Lee, et al. Anim Cells Syst (Seoul). 2024 Apr 18;28(1). PMC11028018, F5
Text mining of the figure suggests these Homo sapiens genes: COL1A1, SMAD2, SMAD3

Caption: Proposed model illustrating the inhibitory effects of GBE on TGF-β downstream signaling pathways. TGF-β activates various downstream molecules, such as Smad2/3, β-catenin, and AKT, ultimately leading to fibrosis. GBE can modulate these TGF-β downstream signals, thereby inhibiting the fibrotic responses
